Possible Homo sapiens genes, matched automatically to the figure's text: FAS, BAX, CCND1, CCNB1, CDK1, CDK4, CDK2

Caption: PNAP-6h causes cell cycle arrest at the S and G2/M phases. PNAP-6h modulates MCF-7 apoptosis via activation of the intrinsic/extrinsic pathways and the p38/ERK pathway.
Paper: Structure-Activity Relationship of Synthetic 2-Phenylnaphthalenes with Hydroxyl Groups that Inhibit Proliferation and Induce Apoptosis of MCF-7 Cancer Cells. Chi-Fen Chang, et al. PLoS One. 2015;10(10):e0141184. PMC4619615, F7
Pathway figure: Structure-Activity Relationship of Synthetic 2-Phenylnaphthalenes with Hydroxyl Groups that Inhibit Proliferation and Induce Apoptosis of MCF-7 Cancer Cells
